crocin
Drosophila melanogaster, Comparative Toxicogenomics Database, MeSH C029036

Interactions in context:
- crocin inhibits the reaction [Rotenone results in increased activity of ACHE protein] (PMID 26705857)
- crocin inhibits the reaction [Rotenone results in increased activity of CAT protein] (PMID 26705857)

Effects on cell and tissue processes:
- crocin inhibits the reaction [Rotenone results in decreased dopamine biosynthetic process], in Head (PMID 26705857)
- crocin inhibits the reaction [Rotenone results in decreased dopamine biosynthetic process], in Torso (PMID 26705857)
- crocin inhibits the reaction [Rotenone results in decreased glutathione biosynthetic process] (PMID 26705857)
- crocin inhibits the reaction [Rotenone results in decreased glutathione biosynthetic process], in Head (PMID 26705857)
- crocin inhibits the reaction [Rotenone results in decreased glutathione transferase activity], in Torso (PMID 26705857)
- crocin inhibits the reaction [Rotenone results in decreased glutathione transferase activity], in Head (PMID 26705857)
- crocin results in increased glutathione transferase activity, in Torso (PMID 26705857)
- crocin results in increased glutathione transferase activity, in Head (PMID 26705857)
- crocin inhibits the reaction [Rotenone results in increased nitric oxide biosynthetic process], in Head (PMID 26705857)
- crocin inhibits the reaction [Rotenone results in increased nitric oxide biosynthetic process], in Torso (PMID 26705857)
- crocin results in decreased nitric oxide biosynthetic process, in Head (PMID 26705857)
- crocin results in decreased nitric oxide biosynthetic process, in Torso (PMID 26705857)
- crocin inhibits the reaction [Rotenone results in increased protein oxidation], in Head (PMID 26705857)
- crocin inhibits the reaction [Rotenone results in increased protein oxidation], in Torso (PMID 26705857)
- crocin inhibits the reaction [Rotenone results in increased reactive oxygen species biosynthetic process], in Head (PMID 26705857)
- crocin inhibits the reaction [Rotenone results in increased reactive oxygen species biosynthetic process], in Torso (PMID 26705857)
- crocin results in decreased reactive oxygen species biosynthetic process, in Head (PMID 26705857)
- crocin results in decreased reactive oxygen species biosynthetic process, in Torso (PMID 26705857)
- crocin inhibits the reaction [Rotenone results in decreased succinate dehydrogenase activity], in Head (PMID 26705857)
- crocin inhibits the reaction [Rotenone results in decreased succinate dehydrogenase activity], in Torso (PMID 26705857)
- crocin inhibits the reaction [Rotenone results in decreased superoxide dismutase activity], in Torso (PMID 26705857)
- crocin results in increased superoxide dismutase activity, in Torso (PMID 26705857)
- crocin results in increased superoxide dismutase activity, in Head (PMID 26705857)
